(1,3)-beta-D-xylan degradation (MetaCyc pathway; reactions matched in BKMS-react)

1. (1->3)-beta-D-xylan + H2O = (1,3)-beta-xylotetraose + (1,3)-beta-xylotriose + (1,3)-beta-xylobiose
   enzyme: endo-1,3-beta-xylanase (EC 3.2.1.32)
   note: natural substrates, polymer
   ids: MetaCyc 3.2.1.32-RXN
2. (1->3)-beta-D-xylan oligosaccharide + H2O = D-xylopyranose
   enzyme: xylan 1,3-beta-xylosidase (EC 3.2.1.72)
   note: natural substrates, generic, polymer
   ids: MetaCyc 3.2.1.72-RXN
Gene names in square brackets are Swiss-Prot proteins with that EC number.